# NEU2
Organism: Homo sapiens

Complexes listed under this subunit:
NEU2 x2 [PDB; PDB:2f25, PDB:2f27, PDB:2f29, PDB:1vcu]